Psma1 (MGI:MGI:1347005)
Organism: Mus musculus
Type: Gene Ontology causal activity model

Annotated activities:
- Psma1 has protein binding; input Zfand2a; occurs in fibroblast [PMID 16973439]
Other statements:
- Psma1 (part of proteasome complex (part of fibroblast)) [PMID 16973439]
- Psma1 (part of proteasome core complex) [PMID 20498273]